Compound: Fenitrothion
KEGG compound C14442
Also called: O,O-Dimethyl O-(3-methyl-4-nitrophenyl) phosphorothioate; MEP

Properties
* Formula: C9H12NO5PS
* Exact mass: 277.0174
* Mol weight: 277.24

Classification
* Pesticides > Pesticides > Insecticides > Organophosphorus insecticides
* Classification of Japanese OTC drugs > Agents for sanitation > 82 Pesticides
* Risk category of Japanese OTC drugs > Second-class OTC drugs > Not used for human > Insecticides

Cross-references
* CAS: 122-14-5
* PubChem: 17395442
* NIKKAJI: J2.492I
